Reaction: UDP-N-acetyl-beta-L-fucosamine (MNXM1094404) + NH4(+) (MNXM729302) = UDP-2,6-dideoxy-2-acetamidino-beta-L-galactose (MNXM1094414) + H2O (WATER)
Not balanced or not checked.
Compounds:
- UDP-N-acetyl-beta-L-fucosamine (MNXM1094404; biggM:udpacblfuc)
- NH4(+) (MNXM729302; chebi:28938), H4N, charge 1, SMILES [H][N+]([H])([H])[H]
- UDP-2,6-dideoxy-2-acetamidino-beta-L-galactose (MNXM1094414; biggM:udpfucnam)
- H2O (WATER; mnx:WATER), H2O, charge 0, SMILES [H]O[H]

The same reaction in each source database:
- BiGG: H2O H2O + UDP-2,6-dideoxy-2-acetamidino-beta-L-galactose = Ammonium + UDP-N-acetyl-beta-L-fucosamine

Names: UDP-N-acetyl-beta-L-fucosamine amidotransferase

Source identifiers: BiGG UDFUCAT
MetaNetX MNXR163180
